RHEA:20293: 3-(3,5-diiodo-4-hydroxyphenyl)lactate + NAD(+) = 3-(3,5-diiodo-4-hydroxyphenyl)pyruvate + NADH + H(+)

Left side:
- 3-(3,5-diiodo-4-hydroxyphenyl)lactate [3-(4-hydroxy-3,5-diiodophenyl)lactate]: CHEBI:57647; formula C9H6I2O4, charge -2; SMILES O=C([O-])C(O)Cc1cc(I)c([O-])c(I)c1
- NAD(+) [NAD(1−)]: CHEBI:57540; formula C21H26N7O14P2, charge -1; SMILES NC(=O)c1ccc[n+]([C@@H]2O[C@H](COP(=O)([O-])OP(=O)([O-])OC[C@H]3O[C@@H](n4cnc5c(N)ncnc54)[C@H](O)[C@@H]3O)[C@@H](O)[C@H]2O)c1
Right side:
- 3-(3,5-diiodo-4-hydroxyphenyl)pyruvate [(3,5-diiodo-4-oxidophenyl)pyruvate(2−)]: CHEBI:58023; formula C9H4I2O4, charge -2; SMILES O=C([O-])C(=O)Cc1cc(I)c([O-])c(I)c1
- NADH [NADH(2−)]: CHEBI:57945; formula C21H27N7O14P2, charge -2; SMILES NC(=O)C1=CN([C@@H]2O[C@H](COP(=O)([O-])OP(=O)([O-])OC[C@H]3O[C@@H](n4cnc5c(N)ncnc54)[C@H](O)[C@@H]3O)[C@@H](O)[C@H]2O)C=CC1
- H(+) [hydron]: CHEBI:15378; formula H, charge 1; SMILES [H+]
Reaction SMILES (left to right): O=C([O-])C(O)CC1=CC(I)=C([O-])C(I)=C1.NC(=O)C1=CC=C[N+]([C@@H]2O[C@H](COP(=O)([O-])OP(=O)([O-])OC[C@H]3O[C@@H](N4C=NC5=C4N=CN=C5N)[C@H](O)[C@@H]3O)[C@@H](O)[C@H]2O)=C1>>O=C([O-])C(=O)CC1=CC(I)=C([O-])C(I)=C1.NC(=O)C1=CN([C@@H]2O[C@H](COP(=O)([O-])OP(=O)([O-])OC[C@H]3O[C@@H](N4C=NC5=C4N=CN=C5N)[C@H](O)[C@@H]3O)[C@@H](O)[C@H]2O)C=CC1.[H+]
Status: approved, chemically balanced.
Gene Ontology function: GO:0047860 diiodophenylpyruvate reductase (NAD+) activity
Cross-references: MetaCyc DIIODOPHENYLPYRUVATE-REDUCTASE-RXN; KEGG R03431

Literature: PMID:3052244
